Pyocyanine
Homo sapiens, Comparative Toxicogenomics Database, MeSH D011710

Pyocyanine results in increased phosphorylation of protein:
- AKT1, EGFR, MAP2K1, MAP2K2, MAPK1, MAPK3 (PMID 24015256)

Pyocyanine results in increased expression of mRNA:
- GCLC, NQO1 (PMID 24015256)

Interactions in context:
- Pyocyanine promotes the reaction [AHR protein binds to TARDBP promoter] (PMID 28476168)
- Glutathione inhibits the reaction [Pyocyanine results in increased phosphorylation of AKT1 protein] (PMID 24015256)
- RTKI cpd inhibits the reaction [Pyocyanine results in increased phosphorylation of AKT1 protein] (PMID 24015256)
- Pyocyanine inhibits the reaction [sodium arsenate results in decreased expression of EPO mRNA] (PMID 38876227)
- [Pyocyanine results in increased localization of NFE2L2 protein] which results in increased expression of GCLC mRNA (PMID 24015256)
- trigonelline inhibits the reaction [Pyocyanine results in increased expression of GCLC mRNA] (PMID 24015256)
- Glutathione inhibits the reaction [Pyocyanine results in increased phosphorylation of MAPK1 protein] (PMID 24015256)
- RTKI cpd inhibits the reaction [Pyocyanine results in increased phosphorylation of MAPK1 protein] (PMID 24015256)
- U 0126 inhibits the reaction [Pyocyanine results in increased phosphorylation of MAPK1 protein] (PMID 24316274)
- Glutathione inhibits the reaction [Pyocyanine results in increased phosphorylation of MAPK3 protein] (PMID 24015256)
- RTKI cpd inhibits the reaction [Pyocyanine results in increased phosphorylation of MAPK3 protein] (PMID 24015256)
- U 0126 inhibits the reaction [Pyocyanine results in increased phosphorylation of MAPK3 protein] (PMID 24316274)
- 1,3-dihydro-1-(1-((4-(6-phenyl-1H-imidazo(4,5-g)quinoxalin-7-yl)phenyl)methyl)-4-piperidinyl)-2H-benzimidazol-2-one inhibits the reaction [Pyocyanine affects the localization of NFE2L2 protein] (PMID 24015256)
- [2-(4-morpholinyl)-8-phenyl-4H-1-benzopyran-4-one co-treated with RTKI cpd] inhibits the reaction [Pyocyanine affects the localization of NFE2L2 protein] (PMID 24015256)
- 2-(4-morpholinyl)-8-phenyl-4H-1-benzopyran-4-one inhibits the reaction [Pyocyanine affects the localization of NFE2L2 protein] (PMID 24015256)
- Pyocyanine results in increased expression of and affects the localization of NFE2L2 protein (PMID 24015256)
- [Pyocyanine results in increased localization of NFE2L2 protein] which results in increased expression of NQO1 mRNA (PMID 24015256)
- RTKI cpd inhibits the reaction [Pyocyanine affects the localization of NFE2L2 protein] (PMID 24015256)
- trigonelline inhibits the reaction [Pyocyanine results in increased expression of and affects the localization of NFE2L2 protein] (PMID 24015256)
- trigonelline inhibits the reaction [Pyocyanine results in increased expression of NQO1 mRNA] (PMID 24015256)

Effects on cell and tissue processes:
- Pyocyanine results in increased apoptotic process, in Lung, Epithelial Cells, Cell Line, Tumor (PMID 24316274)
- U 0126 inhibits the reaction [Pyocyanine results in increased apoptotic process], in Lung, Epithelial Cells, Cell Line, Tumor (PMID 24316274)
- Plant Extracts inhibits the reaction [Pyocyanine results in increased reactive oxygen species biosynthetic process], in Lung, Cell Line, Tumor (PMID 24141985)
- Pyocyanine results in increased reactive oxygen species biosynthetic process, in Lung, Cell Line, Tumor (PMID 22996356, 24141985)
- Pyocyanine results in increased reactive oxygen species biosynthetic process, in Bronchi, Cell Line, Transformed (PMID 23649336)
